One subsystem of iJN746, a genome-scale metabolic model of Pseudomonas putida KT2440: 2 reactions and 3 genes.

reaction | equation | compartment | EC | gene rule | PMID
D-fructose transport via PEP:Pyr PTS | D-Fructose [extracellular space] + Phosphoenolpyruvate [cytosol] => D-Fructose 1-phosphate [cytosol] + Pyruvate [cytosol] | several | - | fruB [PP_0793] and fruA [PP_0795] | -
Fructose-1-phosphate kinase | ATP + D-Fructose 1-phosphate <=> ADP + D-Fructose 1,6-bisphosphate + H+ | cytosol | 2.7.1.56 | fruK [PP_0794] | -

Genes: fruK, fruB, fruA

Subsystem: Fructose Metabolism